Heiland2019 - NAD pathway model analysing the impact of NNMT on pathway dynamics and evolution (BioModels MODEL1905220001)

This is a detailed model of NAD biosynthesis and consumption representing pathway variances across kingdoms.

Compartments: Cytosol (size 1)

Species
- NA: initial 0
- NaMN: initial 0
- NAM: initial 0
- NAD: initial 0
- NaAD: initial 0
- NMN: initial 0
- NAR: initial 0
- H2O: initial 1; fixed
- ADP: initial 1; fixed
- ATP: initial 1; fixed
- PPi: initial 0.012; fixed
- PRPP: initial 1; fixed
- 1-methyl-NAM: symbol _1_methyl_NAM; initial 0; fixed
- SAH: initial 1; fixed
- SAM: initial 0.08; fixed
- AMP: initial 1; fixed
- Gln: initial 1; fixed
- Glu: initial 1; fixed
- H3_ac: initial 1; fixed
- H3_deac: initial 1; fixed
- Pi: initial 1; fixed
- NR: initial 0
- NADbound: initial 0

Reactions
1. NADA: NAM + H2O => NA
   rate = Cytosol * Product_inhibition_scaling(ET, scaling, Kcat, NAM, Km, NA, Ki)
   with ET = 0, Kcat = 0.69, Km = 0.009, Ki = 0.1
   EC 3.5.1.19, PMID 22229411
2. NAPRT: NA + ATP + PRPP => NaMN + ADP + PPi
   rate = Cytosol * TwosubstratesMMs2constant(E_T, turnover, NA, ATP, scaling, Km)
   with E_T = 10, turnover = 3.3, Km = 0.0015
   EC 2.4.2.11, PMID 18823127
3. NNMT: NAM + SAM => 1-methyl-NAM + SAH
   rate = Cytosol * Two_substrate_product_inhibiton_scaling(ET, scaling, Kcat, _1_methyl_NAM, Ki, Kma, Kmb, NAM, SAM)
   with ET = 10, Kcat = 8.1, Ki = 0.06, Kma = 0.0018, Kmb = 0.4
   EC 2.1.1.1, PMID 8182091, PMID 2963591
4. NMNAT1-NaMN: NaMN + ATP <=> NaAD + PPi
   modifiers: NMN (lowers the rate), NAD (lowers the rate)
   rate = Cytosol * Competitie_inhibition_two_substrates_s2_const_scaling(NADbiosynthesis, scaling, kcat_A, NaMN, Km_A, kcat_PA, NaAD, Km_PA, NMN, Km_B, NAD, Km_PB)
   with kcat_A = 42.9, Km_A = 0.0677, kcat_PA = 103.8, Km_PA = 0.502, Km_B = 0.0223, Km_PB = 0.059
   EC 2.7.7.18, EC 2.7.7.1, PMID 17402747, PMID 16118205
5. NADS: NaAD + ATP + Gln + H2O => Glu + NAD + PPi + AMP
   rate = Cytosol * TwosubstratesMMs2constant(E_T, turnover, NaAD, ATP, scaling, Km)
   with E_T = 10, turnover = 21, Km = 0.19
   EC 6.3.5.1, PMID 4340699
6. SIRT: NAD + H3_ac => NAM + H3_deac
   rate = Cytosol * Product_inhibition_two_susbtrates_s2_const_scaling(ET, scaling, Kcat, NAD, H3_ac, Km, NAM, Ki)
   with ET = 10, Kcat = 0.67, Km = 0.029, Ki = 0.06
7. NAM import: (nothing) => NAM
   rate = Cytosol * Constant_flux__irreversible(v)
   with v = 0.0001
   cell size HeLa 3e-12 l fibro blast 1e-12l maximal E. coli uptake NA http://www.jbc.org/content/248/14/5144.full.pdf 630 molceules per cell and s thus approx. 1 mikroM/s HeLa (epithelial; 8.2 ± 0.3 fmol/10 min), NIH-3T3 cells : The apparent Km of NAD transport was ∼190 μM while the Vmax was 429 pmol/well/10 min. http://www.jbc.org/content/283/10/6367.full (1.2e6 cells per well according to thermo fisher cell culture specifications) thus approx. 0.2 mikroM/s 15mg uptake per 60kg body = 2.5e-8 mmol/ls
8. NAMPT: NAM + PRPP => NMN + Pi
   modifier: NAD (lowers the rate)
   rate = Cytosol * Competitive_inhibition_scaling(ET, scaling, Kcat, NAM, Km, NAD, Ki)
   with ET = 400, Kcat = 0.0077, Km = 5e-06, Ki = 0.0021
   EC 2.4.2.12, PMID 18823127
9. NMNAT1-NMN: NMN + ATP <=> NAD + PPi
   modifiers: NaMN (lowers the rate), NaAD (lowers the rate)
   rate = Cytosol * Competitie_inhibition_two_substrates_s2_const_scaling(NADbiosynthesis, scaling, kcat_A, NMN, Km_A, kcat_PA, NAD, Km_PA, NaMN, Km_B, NaAD, Km_PB)
   with kcat_A = 53.8, Km_A = 0.0223, kcat_PA = 129.1, Km_PA = 0.059, Km_B = 0.0677, Km_PB = 0.502
   EC 2.7.7.1, EC 2.7.7.18, PMID 17402747, PMID 16118205
10. NT5-NaMN: NaMN + H2O => NAR
   rate = Cytosol * MM_with_ET_and_scaling(ET, scaling, kcat, NaMN, Km)
   with ET = 10, kcat = 2.8, Km = 3.5
   EC 3.1.3.5, PMID 26385918
   Km and Kcat from CN-II
11. NT5-NMN: NMN + H2O => NR
   rate = Cytosol * MM_with_ET_and_scaling(ET, scaling, kcat, NMN, Km)
   with ET = 10, kcat = 0.5, Km = 5
   EC 3.1.3.5, PMID 26385918
   KM and Kcat for CN-III
12. Nam-efflux: NAM => (nothing)
   rate = Cytosol * cell_division_rate * NAM
13. NRK1-NMN: NR => NMN
   modifier: NAR
   rate = Cytosol * MM_with_ET_and_scaling(ET, scaling, kcat, NR, Km)
   with ET = 10, kcat = 0.23, Km = 0.0034
   EC 2.7.1.173, PMID 19027704
   Kcat calculated from vmax of purified enzyme (600nmol/min*mg) using an MW of 23193 g/mol
14. PNP-NR: NR + Pi => NAM
   modifier: NAR
   rate = Cytosol * TwosubstratesMMs2constant(E_T, turnover, NR, Pi, scaling, Km)
   with E_T = 10, turnover = 40, Km = 1.48
   PMID 9030766
15. NAD-binding: NAD <=> NADbound
   rate = Cytosol * (k1 * NAD - k2 * NADbound)
   with k1 = 100, k2 = 10
16. NRK1-NaMN: NAR => NaMN
   modifier: NR
   rate = Cytosol * MM_with_ET_and_scaling(ET, scaling, kcat, NAR, Km)
   with ET = 10, kcat = 0.23, Km = 0.0034
   EC 2.7.1.173, PMID 19027704
   Kcat calculated from vmax of purified enzyme (600nmol/min*mg) using an MW of 23193 g/mol for NMN
17. PNP-NAR: NAR + Pi => NA
   modifier: NR
   rate = Cytosol * TwosubstratesMMs2constant(E_T, turnover, NAR, Pi, scaling, Km)
   with E_T = 10, turnover = 40, Km = 1.48
   PMID 9030766
   Parameter have to be adjusted for NAR...currently NR affinities are used
18. NAD-efflux: NAD => (nothing)
   rate = Cytosol * cell_division_rate * NAD
19. NMN-efflux: NMN => (nothing)
   rate = Cytosol * cell_division_rate * NMN
20. NR-efflux: NR => (nothing)
   rate = Cytosol * cell_division_rate * NR
21. NAR-efflux: NAR => (nothing)
   rate = Cytosol * cell_division_rate * NAR
22. NA-efflux: NA => (nothing)
   rate = Cytosol * cell_division_rate * NA
23. NAMN-efflux: NaMN => (nothing)
   rate = Cytosol * cell_division_rate * NaMN
24. NaAD-efflux: NaAD => (nothing)
   rate = Cytosol * cell_division_rate * NaAD
25. NAD consumption without inhibition: NAD => NAM
   rate = Cytosol * MM_with_ET_and_scaling(ET, scaling, kcat, NAD, Km)
   with ET = 10, kcat = 1, Km = 0.3

Rules and equations
- NamPT_NNMT_flux = NAMPT / NNMT

Functions
- MM_with_ET_and_scaling(ET, scaling, kcat, S, Km) = ET * scaling * kcat * S / (Km + S)
- TwosubstratesMMs2constant(E_T, turnover, s1, s2, scaling, Km) = E_T * turnover * s1 * s2 * scaling / (Km + s1)
- Competitie_inhibition_two_substrates_s2_const_scaling(E_T, scaling, kcat_A, A, Km_A, kcat_PA, PA, Km_PA, B, Km_B, PB, Km_PB) = E_T * scaling * (kcat_A * A / Km_A - kcat_PA * PA / Km_PA) / (1 + A / Km_A + B / Km_B + PA / Km_PA + PB / Km_PB)
- Product_inhibition_scaling(ET, scaling, Kcat, S, Km, I, Ki) = ET * scaling * Kcat * S / (Km + S + Km * I / Ki)
- Product_inhibition_two_susbtrates_s2_const_scaling(ET, scaling, Kcat, S1, S2, Km, I, Ki) = ET * scaling * Kcat * S1 * S2 / ((Km + S1) * (1 + I / Ki))
- Competitive_inhibition_scaling(ET, scaling, Kcat, S, Km, I, Ki) = ET * scaling * Kcat * S / (Km + S + Km * I / Ki)
- Two_substrate_product_inhibiton_scaling(ET, scaling, Kcat, I, Ki, Kma, Kmb, B, A) = ET * scaling * Kcat * A * B / (Kma * (Kmb + B) * (1 + I / Ki) + A * Kmb + A * B)
- Constant_flux__irreversible(v) = v

Parameters
scaling = 0.001; NADbiosynthesis (NMNAT E_T) = 10; cell_division_rate (cell division rate) = 1e-05